MIR559 (microRNA 559)
Signalling relations curated in SPIKE. Organism: Homo sapiens.

Downstream: MIR559 inhibits (-) MTA1. Luciferase activity assay [Reddy 2009, PMID 19584269]
Downstream: MIR559 inhibits (-) ERBB2. Luciferase activity assay [Chen 2009, PMID 19486885]